CHEBI:166824+CHEBI:53000+HLA-DQA2+HLA-DQB2
Organism: Homo sapiens
Identifier: complex of CHEBI:166824_CHEBI:53000_P01906_P05538

Regulation collected from pathway and interaction resources:
LAG3 (Lymphocyte activation gene 3 protein) inhibits CHEBI:166824+CHEBI:53000+HLA-DQA2+HLA-DQB2 [SIGNOR; PMID 35413245]